Ortholog: immunoglobulin heavy chain
KEGG ortholog K06856
Symbol: IGH

[Pathways]
- Calcium signaling pathway (map04020)
- NF-kappa B signaling pathway (map04064)
- Phospholipase D signaling pathway (map04072)
- Phagosome (map04145)
- PI3K-Akt signaling pathway (map04151)
- Neutrophil extracellular trap formation (map04613)
- Hematopoietic cell lineage (map04640)
- Natural killer cell mediated cytotoxicity (map04650)
- B cell receptor signaling pathway (map04662)
- Fc epsilon RI signaling pathway (map04664)
- Fc gamma R-mediated phagocytosis (map04666)
- Intestinal immune network for IgA production (map04672)
- Pathogenic Escherichia coli infection (map05130)
- Yersinia infection (map05135)
- Leishmaniasis (map05140)
- African trypanosomiasis (map05143)
- Amoebiasis (map05146)
- Staphylococcus aureus infection (map05150)
- Tuberculosis (map05152)
- Epstein-Barr virus infection (map05169)
- Coronavirus disease - COVID-19 (map05171)
- Transcriptional misregulation in cancer (map05202)
- Asthma (map05310)
- Autoimmune thyroid disease (map05320)
- Systemic lupus erythematosus (map05322)
- Rheumatoid arthritis (map05323)
- Allograft rejection (map05330)
- Primary immunodeficiency (map05340)
- Dilated cardiomyopathy (map05414)
- Viral myocarditis (map05416)

[Functional classification]
- KEGG Orthology (KO) > Brite Hierarchies > Protein families: genetic information processing > Membrane trafficking
- Membrane trafficking > Endocytosis > Phagocytosis > Opsonins

[Genes in model organisms]
- Homo sapiens (human): IGH
- Mus musculus (house mouse): Igh-VJ558, CRP55H
- Danio rerio (zebrafish): ighv4-5

[References]
- Chaudhuri J et al. Evolution of the immunoglobulin heavy chain class switch recombination mechanism. Adv Immunol 94:157-214 (2007) doi:10.1016/S0065-2776(06)94006-1
